Trinitrotoluene
Eisenia fetida, Comparative Toxicogenomics Database, MeSH D014303

Trinitrotoluene affects the expression of mRNA:
- RSRC2 (PMID 21060837)
